MNXR119062: reaction in the MetaNetX namespace

Reaction: hydrogencarbonate + naphthalene + H(+) = 2-naphthoic acid + H2O
Mass and charge balanced.
EC numbers: 4.1.1

The same reaction in each source database:
- MetaCyc RXN-14999: naphthalene + hydrogen carbonate => 2-naphthoate + H2O
- ModelSEED rxn47107: H2CO3 + Naphthalene = H2O + 2-Naphthoic acid
